MNXR176328: UDP-galactose-dependent digalactosyldiacylglycerol synthase

Reaction: UDP (MNXM1102128) + 1-18:3-2-16:0-digalactosyldiacylglycerol (MNXM13873) + H(+) (MNXM1) = UDP-alpha-D-galactose (MNXM1104754) + 1-(9Z,12Z,15Z-octadecatrienoyl)-2-hexadecanoyl-3-beta-D-galactosyl-sn-glycerol (MNXM9567)
Mass and charge balanced.
EC numbers: 2.4.1.241 (digalactosyldiacylglycerol synthase)

The same reaction in each source database:
- ModelSEED rxn22692 (UDP-galactose-dependent digalactosyldiacylglycerol synthase; DGD1; DGD2; DGDG synthase (ambiguous); RXN-1225.c.metaexp.CPD-8074_CPD-8162; UDP-galactose-dependent DGDG synthase; UDP-galactose:3-(beta-D-galactosyl)-1,2-diacyl-sn-glycerol 6-alpha-galactosyltransferase; UDP-galactose:MGDG galactosyltransferase; digalactosyldiacylglycerol synthase): UDP-galactose + 1-(9Z,12Z,15Z-octadecatrienoyl)-2-hexadecanoyl-3-O-beta-D-galactosyl-sn-glycerol = UDP + 1-18:3-2-16:0-digalactosyldiacylglycerol
- ModelSEED rxn32124 (RXNQT-4252; DGD1; DGD2; DGDG synthase (ambiguous); UDP-galactose-dependent DGDG synthase; UDP-galactose-dependent digalactosyldiacylglycerol synthase; UDP-galactose:3-(beta-D-galactosyl)-1,2-diacyl-sn-glycerol 6-alpha-galactosyltransferase; UDP-galactose:MGDG galactosyltransferase; digalactosyldiacylglycerol synthase; rxn1521_m): UDP-galactose + 1-(9Z,12Z,15Z-octadecatrienoyl)-2-hexadecanoyl-3-O-beta-D-galactosyl-sn-glycerol = UDP + 1-18:3-2-16:0-digalactosyldiacylglycerol
- ModelSEED rxn32126 (UDP-galactose-dependent digalactosyldiacylglycerol synthase; DGD1; DGD2; DGDG synthase (ambiguous); RXN-1225.d.metaexp.CPD-8074_CPD-8162; UDP-galactose-dependent DGDG synthase; UDP-galactose:3-(beta-D-galactosyl)-1,2-diacyl-sn-glycerol 6-alpha-galactosyltransferase; UDP-galactose:MGDG galactosyltransferase; digalactosyldiacylglycerol synthase): UDP-galactose + 1-(9Z,12Z,15Z-octadecatrienoyl)-2-hexadecanoyl-3-O-beta-D-galactosyl-sn-glycerol = UDP + 1-18:3-2-16:0-digalactosyldiacylglycerol
- ModelSEED rxn37717 (RXN-1225.c.araexp.CPD-8074_CPD-8162): 1-(9Z,12Z,15Z-octadecatrienoyl)-2-hexadecanoyl-3-O-beta-D-galactosyl-sn-glycerol + UDP-D-galactopyranose = UDP + 1-18:3-2-16:0-digalactosyldiacylglycerol
